Organism: Homo sapiens
Source: DisGeNet, disease

Members (6):
1. CYP2C19, FMR1, NFE2L2, NR5A1, WT1, XPNPEP2

Category: Hypergonadotropic Ovarian Failure, X-Linked